Organism: Escherichia coli K-12 MG1655
Source: ECMDB

Reactions of these enzymes among the pathway's metabolites
1. Oxoglutaric acid + NAD + Coenzyme A => NADH + Carbon dioxide + Succinyl-CoA; enzyme: 2-oxoglutarate dehydrogenase E1 component (sucA), Dihydrolipoyl dehydrogenase (lpdA), Dihydrolipoyllysine-residue succinyltransferase component of 2-oxoglutarate dehydrogenase complex (sucB)

Proteins
2-oxoglutarate dehydrogenase E1 component (sucA, b0726, P0AFG3); Dihydrolipoyl dehydrogenase (lpdA, b0116, P0A9P0); Dihydrolipoyllysine-residue succinyltransferase component of 2-oxoglutarate dehydrogenase complex (sucB, b0727, P0AFG6)

Metabolites
Carbon dioxide; Coenzyme A; Hydrogen ion; NAD; NADH; Oxoglutaric acid; Succinyl-CoA

Pathway: 2-oxoglutarate decarboxylation to succinyl-CoA (PW002108)